Cyclic GMP
Bos taurus, Comparative Toxicogenomics Database, MeSH D006152

Cyclic GMP results in increased activity of protein:
- PRKG1 (PMID 17616649)

Interactions in context:
- Peroxynitrous Acid inhibits the reaction [Cyclic GMP results in increased activity of PRKG1 protein] (PMID 17616649)
